# Muscarinic acetylcholine receptor M4

Organism: Homo sapiens
Source: CORUM
Cell line: HEK293 cells
Purification: fluorescent resonance energy transfer
Reference: PMID 16352729

In the absence of receptor activation, the muscarinic M4 receptor is present on the cell membrane as dimer (PMID: 16352729).

Subunits (1):
- CHRM4 (cholinergic receptor muscarinic 4): Muscarinic acetylcholine receptor M4; 2 copies

Synonyms: CHRM4 homodimer
Functions: G protein-coupled receptor signaling pathway; G protein-coupled acetylcholine receptor signaling pathway
Drugs: Methanthelinium binds competitively and non-selectively to all five human muscarinic acetylcholine receptor subtypes with nanomolar affinity and is able to functionally inhibit ACh responses in a competitive fashion, with a slight subtype preference for M1 and M4 (PMID: 29938305). Glycopyrrolate (glycopyrronium bromide), a quaternary ammonium compound, is a muscarinic receptor antagonist which has been used in pre-anaesthetic medication to reduce gastric acid and salivary secretions or to reverse neuromuscular blockade. Glycopyrrolate has been used as a bronchodilator in patients with asthma and COPD (PMID: 10385241). Revefenacin is a potent and selective antagonist with similar affinity for the different subtypes of muscarinic receptors (M1-M5). Revefenacin treatment delivered via nebulization led to improvements in lung function in patients with COPD (PMID: 33821890).
